Drug: Surufatinib (USAN/INN)
KEGG drug D11885

Properties
Formula: C24H28N6O3S
Exact mass: 480.1944
Mol weight: 480.58

Efficacy
Antineoplastic, Tyrosine kinase inhibitor

Targets
VEGFR1 (FLT1)
VEGFR2 (KDR)
VEGFR3 (FLT4)
FGFR1 (CD331)
CSF1R (FMS, CD115)

Pathways of the targets
MAPK signaling pathway (hsa04010)
Ras signaling pathway (hsa04014)
Rap1 signaling pathway (hsa04015)
PI3K-Akt signaling pathway (hsa04151)
Pathways in cancer (hsa05200)

Classification
Anatomical Therapeutic Chemical (ATC) classification > L ANTINEOPLASTIC AND IMMUNOMODULATING AGENTS > L01 ANTINEOPLASTIC AGENTS > L01E PROTEIN KINASE INHIBITORS > L01EX Other protein kinase inhibitors > L01EX24 Surufatinib
Target-based classification of drugs > Protein kinases > Receptor tyrosine kinases (RTK) > FGFR family > FGFR1 (CD331)
Target-based classification of drugs > Protein kinases > Receptor tyrosine kinases (RTK) > VEGFR family > VEGFR1 (FLT1)
Target-based classification of drugs > Protein kinases > Receptor tyrosine kinases (RTK) > VEGFR family > VEGFR2 (KDR)
Target-based classification of drugs > Protein kinases > Receptor tyrosine kinases (RTK) > VEGFR family > VEGFR3 (FLT4)
Target-based classification of drugs > Cytokines and receptors > Cytokine receptors > CSF and other factor receptors > CSF1R (FMS, CD115)

Comment
ATC code: L01EX24

Cross-references
CAS: 1308672-74-3
PubChem: 497620298
PDB-CCD: UKI[PDBj]
